slmb (supernumerary limbs)
Drosophila melanogaster, UbiBrowser, known E3 ligase substrates

E3 family: F-box

Substrates (2):
- nerfin-1 (nervous fingers 1): Mechanistically, Slimb associates with Nerfin-1 and promotes it ubiquitination and degradation in Drosophila S2R+ cells; PMID 29154825
- SAK (Sak kinase): PMID 22199232
